# C1y-C1y:O2x+*-*+O2x:C1y+O2b-C1y+O2b; O1a-O2x:*-C1y:C1c-C1y; O2x-O1a:C1y-*:C1y-C1y
KEGG reaction class RC00317 (atom-type changes at the reaction centre, the different atoms and the matched atoms)

## Substrate-product pairs
- UDP-alpha-D-galactose / UDP-alpha-D-galactofuranose
- dTDP-D-fucose / dTDP-alpha-D-fucofuranose

## Reactions
- UDP-alpha-D-galactose <=> UDP-alpha-D-galactofuranose (R00505)
- dTDP-D-fucose <=> dTDP-alpha-D-fucofuranose (R10536)

## Pathways
- Galactose metabolism (rn00052)
- Amino sugar and nucleotide sugar metabolism (rn00520)
- Polyketide sugar unit biosynthesis (rn00523)
- Biosynthesis of various nucleotide sugars (rn00541)
- Metabolic pathways (rn01100)
- Biosynthesis of secondary metabolites (rn01110)
- Biosynthesis of nucleotide sugars (rn01250)

## Orthologs
- UDP-galactopyranose mutase [EC:5.4.99.9] (K01854)
- dTDP-fucopyranose mutase [EC:5.4.99.59] (K20678)
- UDP-galactopyranose mutase [EC:5.4.99.9] (K28214)
